NADH dehydrogenase (Ubiquinone) 1 beta subcomplex, 1, 7kDa (gene NDUFB1, UniProt Q24JZ0, BMDBP00964)

Organism: Bos taurus
Type: enzyme
General function: Involved in NADH dehydrogenase activity

Associated metabolites:
Ubiquinone